https://www.ncbi.nlm.nih.gov/pubmed/22505611
Organism: Homo sapiens
Source: CellPhoneDB, functional category of intercellular communication
Parent category: receptor

Members (1):
- ERBB2